Pathway figure: Simplified diagram of the Wnt/APC pathway
Paper: Apoptosis and colorectal cancer. A J M Watson. Gut. 2004 Nov;53(11):1701-1709. PMC1774275, F1
Possible Homo sapiens genes, matched automatically to the figure's text: CTNNB1, APC, CCND1

Caption: A simplified diagram of the Wnt/APC pathway. DKK, dickkopf-1; DSH, dishevelled; APC, adenomatous polyposis coli; TCF, T cell factor; Eph, ephrin.
